guanylyl molybdenum cofactor biosynthesis (MetaCyc pathway)

1 reaction in ModelSEED biochemistry, ordered through shared intermediates.

1. GTP + H+ + Molybdoenzyme molybdenum cofactor <=> PPi + MGD
  MobA, rxn26021; EC 2.7.7.77

Classes: Cofactor, Prosthetic Group, Electron Carrier, and Vitamin Biosynthesis